C5a-C6a:C2b+*-*+O6a:C1c+O5a-C1c+O6a
KEGG reaction class RC01339 (atom-type changes at the reaction centre, the different atoms and the matched atoms)

## Substrate-product pairs
- 2-Methylpropanoate / 2-Hydroxy-6-oxo-7-methylocta-2,4-dienoate

## Reactions
- 2-Hydroxy-6-oxo-7-methylocta-2,4-dienoate + H2O <=> 2-Methylpropanoate + 2-Hydroxy-2,4-pentadienoate (R05364)

## Pathways
- Metabolic pathways (rn01100)
- Microbial metabolism in diverse environments (rn01120)
- Degradation of aromatic compounds (rn01220)

## Orthologs
- HOMODA hydrolase [EC:3.7.1.-] (K10623)
